Caption: Coagulation cascade: targets for antithrombotic intervention.Notes: Coagulation is initiated when the injured endothelium releases tissue factor, which activates the extrinsic pathway. Amplification, key to the coagulation cascade, is triggered by intrinsic coagulation pathway factors that are activated by tissue factor-VIIa in a positive feedback loop. The extrinsic and intrinsic pathways converge at the level of factor X activation, which activates the final common pathway. In turn, factor Xa combines with factor Va, calcium, and platelet phospholipids to form prothrombinase complex, which activates prothrombin to thrombin, the final enzyme in the process that converts fibrinogen to fibrin. Warfarin inhibits synthesis of the active forms of four vitamin K-dependent procoagulant proteins, ie, factors II (prothrombin), VII, IX, and X, as well as two anticoagulant proteins, C and S. LMWHs are derived from unfractionated heparin by depolymerization, which forms fragments approximately one third the size of unfractionated heparin. The smaller LMWH fragments still contain the parent compound’s essential antithrombin III-binding pentasaccharide sequence and thus can catalyze factor Xa inactivation. Precluded by their smaller fragment chain length from simultaneously bridging antithrombin III and thrombin, which is required for thrombin IIa inactivation, most LMWH agents demonstrate high anti-Xa activity and minimal anti-IIa activity. Factor Xa inhibitors are synthetic analogs of the pentasaccharide sequence that binds with high affinity to antithrombin III. These agents catalyze inactivation of factor Xa, thus decreasing thrombin generation. DTIs bind directly to the active site of thrombin and block interaction with its substrate, fibrinogen. In contrast with LMWH, DTIs inactivate clot-bound thrombin, which promotes thrombus growth and circulating thrombin.Abbreviations: H, heparin; LMWH, low-molecular-weight heparin; VKA, vitamin K antagonist; FXa Inhib, factor Xa inhibitor; DTI, direct thrombin inhibitor.
Paper: Oral anticoagulation to reduce risk of stroke in patients with atrial fibrillation: current and future therapies. Alpesh Amin. Clin Interv Aging. 2013;8:75-84. PMC3556861, F1
Pathway figure: Coagulation cascade: targets for antithrombotic intervention.Notes: Coagulation is initiated when the injured endothelium releases tissue factor, which activates the extrinsic pathway
